Organism: Magnetospirillum magneticum AMB-1
Source: RegPrecise 3
Regulator type: RNA regulatory element
Size: 1 genes in 1 operons
Method: comparative genomics reconstruction; positions are relative to the first gene's start codon

Regulated operons:
Operon thiC
  Element: CATCTTTCCGAAGGG... at -63 (score 73.8)
  thiC (amb0221): Thiamin biosynthesis protein ThiC

Regulon: TPP regulon
Biological process: Thiamine biosynthesis
Effector: Thiamine pyrophosphate
Regulator family: RF00059
Regulog: TPP - Rhodospirillales
